Chromosomal passenger complex
Organism: Saccharomyces cerevisiae S288C
Complex Portal accession: CPX-1900
Also called: Ipl1 kinase complex; Aurora kinase complex; BIR1-IPL1-NBL1-SLI15 kinetochore-associated complex; CPC

Serine/threonine kinase complex which ensures chromosome bi-orientation on the mitotic spindle during metaphase by phosphorylating multiple kinetochore components. It destabilizes monopolar attachments by phosphorylating key proteins at the kinetophore. The opposing Chromosomal Passenger complex and Glc7 (P32598) activities ensure that chromosomes achieve a bipolar attachment to the spindle. Monopolar attachments do not produce tension across sister kinetochores (and the complex may act by sensing this absence of tension). The Chromosome passenger complex is conserved from yeast to man and is an essential regulator of diverse aspects of mitosis that ensure faithful chromosome segregation. The complex undergoes changes in its localization throughout mitosis: in early mitosis it presumably localizes to chromosome arms while later in metaphase it is found at the centromere. At anaphase onset it re-localizes to mitotic spindle microtubules accumulating in the midbody in late anaphase where it promotes spindle disassembly and cytokinesis. In budding yeast it seems to follow the positive ends of depolimerizing microtubules in late anaphase. It also plays a role in contractile ring formation and regulation of abscission in cytokinesis.

Properties: IPL1 binds the N-terminal domain of SLI15, while the C-terminal domain of Sli15 forms a three-helix bundle with the other two regulatory components, BIR1 and NBL1. The size of the complex is about 1.5 MD by gel filtration indicating either elongated shape or oligomerization.

Gene Ontology: sister chromatid biorientation (GO:0031134); chromosome passenger complex (GO:0032133); protein serine/threonine kinase activity (GO:0004674); attachment of spindle microtubules to kinetochore involved in meiotic chromosome segregation (GO:0051316); positive regulation of mitotic cell cycle spindle assembly checkpoint (GO:0090267)

Components:
1. zinc(2+) (CHEBI:29105)
2. SLI15 (Inner centromere protein SLI15, UniProt P38283)
3. IPL1 (Aurora kinase, UniProt P38991)
4. BIR1 (Chromosomal passenger complex protein BIR1, UniProt P47134)
5. NBL1 (N-terminal-borealin-like protein, UniProt Q3E7Y6)

EC: 2.7.11.1
Evidence: physical interaction evidence used in manual assertion (ECO:0000353); intact:EBI-9513779